Pathway: isopentenyl diphosphate biosynthesis via DXP pathway
Organism: Yersinia pestis (strain Pestoides F)

Class: Isoprenoid biosynthesis

Sub-pathway: isopentenyl diphosphate from 1-deoxy-D-xylulose 5-phosphate
Step 1 of 6: 1-deoxy-D-xylulose 5-phosphate reductoisomerase, gene dxr (YPDSF_1664), UniProt A4TL87, EC 1.1.1.267
  1-deoxy-D-xylulose 5-phosphate + NADPH + H(+) => 2-C-methyl-D-erythritol 4-phosphate + NADP(+) [RHEA:13717]
  Cofactors: Mg(2+), Mn(2+)
  Evidence for the pathway: by sequence model
Step 2 of 6: 2-C-methyl-D-erythritol 4-phosphate cytidylyltransferase, gene ispD (YPDSF_2999), UniProt A4TPZ7, EC 2.7.7.60
  2-C-methyl-D-erythritol 4-phosphate + CTP + H(+) = 4-CDP-2-C-methyl-D-erythritol + diphosphate [RHEA:13429]
  Evidence for the pathway: by sequence model
Step 3 of 6: 4-diphosphocytidyl-2-C-methyl-D-erythritol kinase, gene ispE (YPDSF_1104), UniProt A4TJP0, EC 2.7.1.148
  4-CDP-2-C-methyl-D-erythritol + ATP = 4-CDP-2-C-methyl-D-erythritol 2-phosphate + ADP + H(+) [RHEA:18437]
  Evidence for the pathway: by sequence model
Step 4 of 6: 2-C-methyl-D-erythritol 2,4-cyclodiphosphate synthase, gene ispF (YPDSF_3000), UniProt A4TPZ8, EC 4.6.1.12
  4-CDP-2-C-methyl-D-erythritol 2-phosphate = 2-C-methyl-D-erythritol 2,4-cyclic diphosphate + CMP [RHEA:23864]
  Cofactors: a divalent metal cation
  Evidence for the pathway: by sequence model
Step 5 of 6: 4-hydroxy-3-methylbut-2-en-1-yl diphosphate synthase (flavodoxin), gene ispG (YPDSF_2224), UniProt A4TMT7, EC 1.17.7.3
  (2E)-4-hydroxy-3-methylbut-2-enyl diphosphate + oxidized [flavodoxin] + H2O + 2 H(+) = 2-C-methyl-D-erythritol 2,4-cyclic diphosphate + reduced [flavodoxin] [RHEA:43604]
  Cofactors: [4Fe-4S] cluster
  Evidence for the pathway: by sequence model
Step 6 of 6: 4-hydroxy-3-methylbut-2-enyl diphosphate reductase, gene ispH (YPDSF_3154), UniProt A4TQF0, EC 1.17.7.4
  isopentenyl diphosphate + 2 oxidized [2Fe-2S]-[ferredoxin] + H2O = (2E)-4-hydroxy-3-methylbut-2-enyl diphosphate + 2 reduced [2Fe-2S]-[ferredoxin] + 2 H(+) [RHEA:24488]
  dimethylallyl diphosphate + 2 oxidized [2Fe-2S]-[ferredoxin] + H2O = (2E)-4-hydroxy-3-methylbut-2-enyl diphosphate + 2 reduced [2Fe-2S]-[ferredoxin] + 2 H(+) [RHEA:24825]
  Cofactors: [4Fe-4S] cluster
  Function: Catalyzes the conversion of 1-hydroxy-2-methyl-2-(E)-butenyl 4-diphosphate (HMBPP) into a mixture of isopentenyl diphosphate (IPP) and dimethylallyl diphosphate (DMAPP). Acts in the terminal step of the DOXP/MEP pathway for isoprenoid precursor biosynthesis.
  Evidence for the pathway: by sequence model
